GALACTOSYL-BETA-GALACTOSAMINYL-R (cpd27097) in ModelSEED biochemistry

formula C22H37N2O16R, charge 0; SMILES *O[C@H]1O[C@H](CO[C@@H]2O[C@H](CO)[C@@H](O)[C@H](O)[C@H]2NC(C)=O)[C@H](O)[C@H](O[C@@H]2O[C@H](CO)[C@H](O)[C@H](O)[C@H]2O)[C@H]1NC(C)=O

MetaCyc GALACTOSYL-BETA-GALACTOSAMINYL-R

Formed in:
- UDP-N-acetylglucosamine + BETA-D-GALACTOSYL-ETCETERA-GALACTOSAMINY <=> UDP + H+ + GALACTOSYL-BETA-GALACTOSAMINYL-R (rxn17493, EC 2.4.1.102)
Consumed in:
- UDP-N-acetylglucosamine + GALACTOSYL-BETA-GALACTOSAMINYL-R <=> UDP + H+ + N-ACETYL-ETCETERA-GALACTOSAMINYL-R (rxn17526, EC 2.4.1.146)